A lipid-related gene of Homo sapiens (LIPID MAPS Proteome Database).

Summary: Phosphatidylinositol breakdown products are ubiquitous second messengers that function downstream of many G protein-coupled receptors and tyrosine kinases regulating cell growth, calcium metabolism, and protein kinase C activity. Two enzymes, CDP-diacylglycerol synthase and phosphatidylinositol synthase, are involved in the biosynthesis of phosphatidylinositol. Phosphatidylinositol synthase, a member of the CDP-alcohol phosphatidyl transferase class-I family, is an integral membrane protein found on the cytoplasmic side of the endoplasmic reticulum and the Golgi apparatus. Several transcript variants encoding different isoforms have been found for this gene. [provided by RefSeq, Nov 2013]
Similarity: Belongs to the CDP-alcohol phosphatidyltransferase class-I family.
KEGG pathways: Glycerophospholipid metabolism; Inositol phosphate metabolism
BioCyc pathways: 3-phosphoinositide biosynthesis; D-myo-inositol (1,4,5)-trisphosphate biosynthesis
GO function: CDP-diacylglycerol-inositol 3-phosphatidyltransferase activity (IEA); alcohol binding (IEA); carbohydrate binding (IEA); diacylglycerol binding (IEA); manganese ion binding (IEA)
GO process: CDP-diacylglycerol metabolic process (IEA); phosphatidylinositol biosynthetic process (IEA)
GO component: membrane (IEA)
Domains: CDP-alcohol phosphatidyltransferase; CDP-diacylglycerol-inositol 3-phosphatidyltransferase, eukaryote

Name of this entry: CDIPT, CDP-diacylglycerol--inositol 3-phosphatidyltransferase (Homo sapiens).